Organism: Homo sapiens
Source: DisGeNet, disease

Members (99):
ABAT, ABCC2, ACAT1, ACHE, ADORA2A, ADRA1B, AGT, ALAD, ALPL, APEX1, APOE, ATP7A, BCHE, BDNF, CAT, CCK, CDKL5, CHAT, CHRM1, CHRNA3, CHRNA4, CHRNA5, CHRNA7, CHRNB4, CLU, CNNM2, CNR1, CRH, CYP11A1, DRD1, DRD2, DRD3, FAAH, FGF2, FOS, FOXG1, GABRA5, GAD2, GAMT, GHRL, GNB3, GRIK1, HCN1, HTR1A, HTR1B, IDH2, IFNB1, IL1B, IL6, IMPA1
INS, KCNA2, KCNJ11, KCNQ2, LEP, LETM1, MECP2, MIB1, MPDZ, MT3, NGF, NGFR, NOS1, NOS2, NPY, NRP2, OPRK1, OPRM1, OXT, PAM, PDYN, PIGM, PLPPR1, PNKP, POLG, POMC, PRKCD, PTGS2, PVALB, RBFOX1, REST, SIGMAR1, SLC12A5, SLC17A7, SLC1A1, SLC2A1, SLC30A1, SLC6A1, SLC6A2, SLC8A1, SLC8A3, SOD2, SST, SSTR2, SYN2, TCF4, TRH, TSC1, TSC2

Category: Tonic Seizures